A human disease entry

## Genes
* (ADCAD1) MEF2A (myocyte enhancer factor 2A)
* (ADCAD2) LRP6 (LDL receptor related protein 6)
* (CHDS1) CX3CR1 (C-X3-C motif chemokine receptor 1)
* (CHDS5) KALRN (kalirin RhoGEF kinase)
* (CHDS6) MMP3 (matrix metallopeptidase 3)
* (CHDS7) CD36 (CD36 molecule (CD36 blood group))

## Pathways
* Parathyroid hormone synthesis, secretion and action (hsa04928)
* Efferocytosis (hsa04148)

## Networks
* Efferocytosis (nt06535)

## Drugs
* Nitroglycerin
* Niacin
* Amlodipine benzoate
* Perindopril erbumine
* Amlodipine besilate and atorvastatin calcium

The disease described above: Coronary artery disease
KEGG disease H01742
Category: Cardiovascular disease

Coronary artery disease (CAD) is one of the leading causes of death globally. CAD is coupled to a pathogenic process in which lipids and lipoproteins accumulate in the subendothelial intimal layer of the vessel wall. A variety of environmental and genetic risk factors are associated with CAD, including hypercholesterolemia, hypertension, obesity, diabetes, and a family history of early CAD. It has been reported that an autosomal dominant form of CAD is caused by the mutation in transcription factor MEF2A. A missense mutation in LRP6, which encodes a co-receptor in the Wnt signaling pathway, has also been identified.

## Subgroups
* Autosomal dominant coronary artery disease (ADCAD)
* Coronary heart disease (CHD)

## Classification
* Human diseases in ICD-11 classification > 11 Diseases of the circulatory system > Diseases of coronary artery > BA8Z  Diseases of coronary artery, unspecified
* Pathway-based classification of diseases > Cellular process > nt06535  Efferocytosis

## Cross-references
* ICD-11: BA8Z
* MeSH: D003324
* OMIM: 608320 610947 607339 608901 614466 610938

## References
* Olson EN. Coronary artery disease and the MEF2A transcription factor. Sci Aging Knowledge Environ 2003:pe33 (2003) doi:10.1126/sageke.2003.48.pe33
* Grover MP et al. Novel therapeutics for coronary artery disease from genome-wide association study data. BMC Med Genomics 8 Suppl 2:S1 (2015) doi:10.1186/1755-8794-8-S2-S1
* Wang L et al. Mutation of MEF2A in an inherited disorder with features of coronary artery disease. Science 302:1578-81 (2003) PMID:14645853 [MEF2A]
* Mani A et al. LRP6 mutation in a family with early coronary disease and metabolic risk factors. Science 315:1278-82 (2007) PMID:17332414 [LRP6]
* Moatti D et al. Polymorphism in the fractalkine receptor CX3CR1 as a genetic risk factor for coronary artery disease. Blood 97:1925-8 (2001) PMID:11264153 [CX3CR1]
* Wang L et al. Peakwide mapping on chromosome 3q13 identifies the kalirin gene as a novel candidate gene for coronary artery disease. Am J Hum Genet 80:650-63 (2007) PMID:17357071 [KALRN]
* Ye S et al. Progression of coronary atherosclerosis is associated with a common genetic variant of the human stromelysin-1 promoter which results in reduced gene expression. J Biol Chem 271:13055-60 (1996) PMID:8662692 [MMP3]
* Ma X et al. A common haplotype at the CD36 locus is associated with high free fatty acid levels and increased cardiovascular risk in Caucasians. Hum Mol Genet 13:2197-205 (2004) PMID:15282206 [CD36]
